Taurine and hypotaurine metabolism in Yarrowia lipolytica
Subsystem of iYali, a genome-scale metabolic model of Yarrowia lipolytica. It holds 2 reactions and 2 genes.

1. g-glutamyltransferase, EC 2.3.2.2, 3.4.19.13
   glutathione + L-alanine => L-cysteinylglycine + L-gamma-glutamyl-L-alanine  (cytoplasm)
   Genes: YALI0C11363g
   Note: Reaction included due to orthology with S. cerevisiae gene, added by getModelFromHomology

2. glutamate dehydrogenase (NAD), EC 1.4.1.2
   H2O + L-glutamate + NAD => 2-oxoglutarate + ammonium + H+ + NADH  (cytoplasm)
   Genes: YALI0E09603g
   Evidence: PMID 14554197
   Note: Reaction included due to orthology and bidirectional BLAST with S. cerevisiae gene, added by getModelFromHomology

Genes: YALI0C11363g, YALI0E09603g